# DISC1 (DISC1 scaffold protein)

Organism: Homo sapiens
Source: PhosphoSitePlus regulatory sites

Modified sites with a known effect (2):
- S58 phosphorylation: GPGIGFLsPAVGTLF | function: molecular association, regulation; intracellular localization | process: transcription, induced | protein binding: ATF-4 (disrupted) | note: S58-p is localized in the cytoplasm, dephosphorylated is nuclear localized. ATF-4 DISC1 binding region acts as a transcriptional repressor to the PDE4D9 promoter. | PMID 23587879
- K643 sumoylation: VKKLGSVkEDYNRLR | function: intracellular localization | process: cell growth, induced | PMID 27525255

Protein type: Cell development/differentiation; Motility/polarity/chemotaxis
UniProt: Q9NRI5
